# Rbm14, RNA binding motif protein 14 (Mus musculus)

Lipid-related gene in the LIPID MAPS Proteome Database (LMP000732). Gene ID 56275. UniProt Q8C2Q3.

Synonyms: 1300007E16Rik; PSP2; Sytip; p16; p16K
Alternate names: RNA-binding protein 14; synaptotagmin interacting protein
Map Location: 19 A 19
Function: May function as a nuclear receptor coactivator, enhancing transcription through other coactivators such as NCOA6 and CITED1. {ECO:0000250}.
Similarity: Contains 2 RRM (RNA recognition motif) domains. {ECO:0000255 PROSITE-ProRule:PRU00176}.
Subcellular Location: Nucleus {ECO:0000250}. Nucleus, nucleolus {ECO:0000250}.
Subunit: Interacts with NCOA6, CITED1 and XRCC5/KU86. Interacts with SS18 (By similarity). {ECO:0000250}.
GO function: ligand-dependent nuclear receptor transcription coactivator activity (ISS); nucleotide binding (IEA); poly(A) RNA binding (IEA)
GO process: histone deacetylation (ISS); positive regulation of transcription from RNA polymerase II promoter (ISS); transcription, DNA-templated (IEA)
GO component: nucleus (IEA); transcription factor complex (ISS)
Domains: Nucleotide-binding alpha-beta plait domain; RNA recognition motif domain